Target: OR10V1
Organism: Homo sapiens
Identifier: Q8NGI7
Protein name: Olfactory receptor 10V1

Regulation collected from pathway and interaction resources:
1. E2F4 (Transcription factor E2F4) regulates transcription of OR10V1 [HTRIdb; PMID 17531812]

Intercellular roles and location: cell surface, plasma membrane, receptor, transmembrane